Organism: Homo sapiens

Regulation collected from pathway and interaction resources:
AR (Androgen receptor) regulates transcription of [this gene product] [HTRIdb; PMID 20610535]

Intercellular roles and location: intracellular, transmembrane, transmembrane predicted

Target: ST8SIA1
Identifier: Q92185
Protein name: Alpha-N-acetylneuraminide alpha-2,8-sialyltransferase